# Cytochrome c (JAN)
KEGG drug D00072
Also called: Cytorest (TN)

Efficacy:
Cerebral blood flow adjuvant

Comment:
Same as: C00524

Cross-references:
CAS: 9007-43-6
PubChem: 7847140
NIKKAJI: J209.145C
